# Pmepa1, prostate transmembrane protein, androgen induced 1 (Mus musculus)

Lipid-related gene in the LIPID MAPS Proteome Database (LMP002590). Gene ID 65112. UniProt A2APF4.

Synonyms: 2210418I02Rik; AW455466; Erg1.2; N4wbp4; Stag1; Tmepai
Map Location: 2 H3 2
Function: Functions as a negative regulator of TGF-beta signaling and thereby probably plays a role in cell proliferation, differentiation, apoptosis, motility, extracellular matrix production and immunosuppression. In the canonical TGF-beta pathway, ZFYVE9/SARA recruits the intracellular signal transducer and transcriptional modulators SMAD2 and SMAD3 to the TGF-beta receptor. Phosphorylated by the receptor, SMAD2 and SMAD3 then form a heteromeric complex with SMAD4 that translocates to the nucleus to regulate transcription. Through interaction with SMAD2 and SMAD3, LDLRAD4 may compete with ZFYVE9 and SMAD4 and prevent propagation of the intracellular signal (PubMed:20129061). Also involved in down-regulation of the androgen receptor (AR), enhancing ubiquitination and proteasome-mediated degradation of AR, probably by recruiting NEDD4. {ECO:0000269 PubMed:20129061}.
Similarity: Belongs to the PMEPA1 family. {ECO:0000305}.
Subcellular Location: Early endosome membrane {ECO:0000250}; Single-pass membrane protein {ECO:0000250}. Golgi apparatus membrane {ECO:0000250}; Single-pass membrane protein {ECO:0000250}.
Subunit: Interacts with AR. Interacts with LDLRAD4. Interacts (via the SMAD interaction motif) with SMAD2 and SMAD3 (By similarity). Interacts with NEDD4 (via WW-binding motifs). {ECO:0000250, ECO:0000269 PubMed:11042109}.
Tissue Specificity: Expressed in brain, heart, kidney, bladder, ovary and adrenal gland. {ECO:0000269 PubMed:24627487}.
Reactome pathways: Disease; Downregulation of TGF-beta receptor signaling; Loss of Function of SMAD2/3 in Cancer; Loss of Function of SMAD4 in Cancer; Loss of Function of TGFBR1 in Cancer; Loss of Function of TGFBR2 in Cancer; SMAD2/3 MH2 Domain Mutants in Cancer; SMAD2/3 Phosphorylation Motif Mutants in Cancer; SMAD4 MH2 Domain Mutants in Cancer; Signal Transduction; Signaling by TGF-beta Receptor Complex; Signaling by TGF-beta Receptor Complex in Cancer; TGF-beta receptor signaling activates SMADs; TGFBR1 KD Mutants in Cancer; TGFBR1 LBD Mutants in Cancer; TGFBR2 Kinase Domain Mutants in Cancer; TGFBR2 MSI Frameshift Mutants in Cancer
GO process: negative regulation of SMAD protein complex assembly (ISS); negative regulation of pathway-restricted SMAD protein phosphorylation (IDA); negative regulation of transforming growth factor beta receptor signaling pathway (IDA)
GO component: Golgi membrane (ISS); early endosome membrane (ISS); endosome membrane (ISS); integral component of membrane (IEA)